Histone Deacetylase Inhibitor-Induced Autophagy in Tumor Cells: Implications for p53
Histone Deacetylase Inhibitor-Induced Autophagy in Tumor Cells: Implications for p53. Maria Mrakovcic, et al. Int J Mol Sci. 2017 Sep;18(9):1883. PMC5618532, F1a

Illustration showing presumed mechanisms mediating SAHA-induced autophagy and its regulation by p53. (A) Acetylated p53 primarily induces apoptosis and nuclear p53 is able to induce basic autophagy by transcriptionally upregulating TSC2, AMPK, and DRAM thereby suppressing mTOR and the ULK1 complex further downstream in MES-SA cells. DRAM upregulation or ATG5 upregulation by the p53-family members, p63 and p73 which can compensate for p53 could besides autophagy also mediate apoptosis; (B) Concurrently, cytoplasmic p53 protein inhibits autophagic cell death by inducing Beclin-1 degradation and/or inhibiting the AMPK-mTOR-ULK1 signaling pathway. It is unclear whether p63 and/or p73 possibly possess transcription-independent regulating functions for autophagy. Dashed line with arrowhead, deacetylating activity of HDAC; Line with arrowhead (HDACi SAHA), activity of SAHA preventing deacetylation; Fork symbols, transcriptional or enzymatic inhibition by indicated proteins; Arrowlines, transcriptional or enzymatic upregulation or activation by indicated proteins, respectively; Double arrow, major pathway activity.

Automatic matches of the figure's words to Homo sapiens gene names (unchecked): HDAC9, HDAC1, HDAC2, HDAC3, HDAC8, HDAC4, HDAC5, HDAC7, HDAC6, HDAC10, SIRT1, SIRT2, SIRT3, SIRT4, SIRT5, SIRT6, SIRT7, HDAC11, BAX, TP53, TP63, TP73, TSC2, BBC3, PRKAA1, PRKAA2, PRKAB1, PRKAB2, PRKAG1, PRKAG2, PRKAG3, BCL2, MTOR, DRAM1, ULK1, ARHGAP24
